Relations of Homo sapiens SURF6 in Comparative Toxicogenomics Database, through Pathway Commons
This database curates links between chemicals and genes. Its gene-to-gene pairs are inferred by rule, often only because both genes are linked to the same chemical, so the cited papers may not show a direct effect.

SURF6 has its state changed by OGA.
SURF6 is affected by 17beta-estradiol [PMID 23019147, 31614463]; FR900359 [PMID 37730182]; all-trans-retinoic acid [PMID 23724009]; aristolochic acid A [PMID 33212167]; benzo[a]pyrene [PMID 27901495]; bisphenol A [PMID 33376534]; cadmium atom [PMID 24376830]; caffeine [PMID 35688186]; cisplatin [PMID 27392435, 27594783]; copper(II) sulfate [PMID 19549813]; coumarin [PMID 35688186]; enzyme inhibitor [PMID 23301498]; lead(0) [PMID 22313790]; ozone [PMID 35430440]; perfluorohexanesulfonic acid [PMID 25812627]; perfluorononanoic acid [PMID 25812627]; perfluorooctane-1-sulfonic acid [PMID 25812627]; perfluorooctanoic acid [PMID 25812627]; ribonucleotide; silicon dioxide [PMID 25895662]; sunitinib [PMID 31533062]; trichostatin A [PMID 28542535]; urethane [PMID 28818685]; valproic acid [PMID 29154799].